A lipid-related gene of Arabidopsis thaliana (LIPID MAPS Proteome Database).

EC Number: 1.8.1.4
Summary: Encodes a mitochondrial lipoamide dehydrogenase whose expression is induced by light.
Catalytic Activity: Protein N(6)-(dihydrolipoyl)lysine + NAD(+) = protein N(6)-(lipoyl)lysine + NADH.
Cofactor: Name=FAD; Xref=ChEBI:CHEBI:57692; Evidence={ECO:0000250}; Note=Binds 1 FAD per subunit. {ECO:0000250};
Function: Lipoamide dehydrogenase is a component of the glycine decarboxylase (GDC) or glycine cleavage system as well as of the alpha-ketoacid dehydrogenase complexes. LPD1 is probably the protein most often associated with the glycine decarboxylase complex while LPD2 is probably incorporated into alpha-ketoacid dehydrogenase complexes. {ECO:0000269 PubMed:11598235}.
Induction: Up-regulated by light. {ECO:0000269 PubMed:11598235}.
Ptm: S-nytrosylated at unknown positions.
Similarity: Belongs to the class-I pyridine nucleotide-disulfide oxidoreductase family. {ECO:0000305}.
Subcellular Location: Mitochondrion matrix {ECO:0000269 PubMed:14671022}.
Subunit: Homodimer (By similarity). Part of both the glycine cleavage system composed of four proteins: P, T, L and H and of the pyruvate dehydrogenase complex containing multiple copies of three enzymatic components: pyruvate dehydrogenase (E1), dihydrolipoamide acetyltransferase (E2) and lipoamide dehydrogenase (E3). {ECO:0000250}.
Tissue Specificity: Preferentially expressed in leaves, flowers and siliques and at a lower level in roots and stems. {ECO:0000269 PubMed:11598235}.
KEGG pathways: Carbon metabolism; Citrate cycle (TCA cycle); Glycine, serine and threonine metabolism; Glycolysis / Gluconeogenesis
GO function: ATP binding (IDA); cobalt ion binding (IDA); copper ion binding (IDA); dihydrolipoyl dehydrogenase activity (IEA); flavin adenine dinucleotide binding (IEA); zinc ion binding (IDA)
GO process: cell redox homeostasis (IEA); response to cadmium ion (IEP)
GO component: apoplast (IDA); mitochondrial respiratory chain complex I (IDA); mitochondrion (IDA)
Domains: Dihydrolipoamide dehydrogenase; FAD-dependent pyridine nucleotide-disulphide oxidoreductase; FAD/NAD-linked reductase, dimerisation domain; Pyridine nucleotide-disulphide oxidoreductase, FAD/NAD(P)-binding domain; Pyridine nucleotide-disulphide oxidoreductase, NAD-binding domain; Pyridine nucleotide-disulphide oxidoreductase, class I, active site; Pyridine nucleotide-disulphide oxidoreductase, dimerisation domain

This is mtLPD1, dihydrolipoyl dehydrogenase 1 (Arabidopsis thaliana).